IGLC1: innate immunity interactions
Curated in InnateDB. Organism: Homo sapiens.

Complex of 103 interactors (physical association). anti bait coimmunoprecipitation, peripheral blood, PMID 22278372